MNXR133020: 2-dehydropantoate 2-reductase

Reaction: 3-APADP + (R)-pantoate = 3-APADPH + 2-dehydropantoate
Not balanced or not checked.
Compounds:
- 3-APADP (MNXM164213; sabiorkM:20909)
- (R)-pantoate (MNXM593; chebi:15980), C6H11O4, charge -1, SMILES CC(C)(CO)[C@@H](O)C(=O)[O-]
- 3-APADPH (MNXM166125; sabiorkM:20910)
- 2-dehydropantoate (MNXM959; chebi:11561), C6H9O4, charge -1, SMILES CC(C)(CO)C(=O)C(=O)[O-]
EC numbers: 1.1.1.169 (2-dehydropantoate 2-reductase)

The same reaction in each source database:
- SABIO-RK 6877: 2-Dehydropantoate + 3-APADPH = (R)-Pantoate + 3-APADP+
